Obfc1: innate immunity interactions
Curated in InnateDB. Organism: Mus musculus.

- Stat4 interacts with Obfc1 (transcriptional regulation; Obfc1 dna). chromatin immunoprecipitation array, CD4-positive helper T cell, PMID 19710469